Relations of Homo sapiens MELK in HumanCyc, through Pathway Commons
The pairs below are inferred automatically from reactions and complexes. Any citations are for those, not for the pair itself.

MELK catalyses a step that follows the step catalysed by OGA [PMID 11788610].